MNXR155631: Diacylglycerol kinase(14:0/16:0)

Reaction: 1,2-Diacyl-sn-glycerol(14:0/16:0) + ATP = 1-tetradecanoyl-2-hexadecanoyl-sn-glycerol-3-phosphate + ADP
Not balanced or not checked.
Compounds:
- 1,2-Diacyl-sn-glycerol(14:0/16:0) (MNXM1091498; biggM:12dgr140160)
- ATP (MNXM3; chebi:30616), C10H12N5O13P3, charge -4, SMILES NC1=NC=NC2=C1N=CN2[C@@H]1O[C@H](COP(=O)([O-])OP(=O)([O-])OP(=O)([O-])[O-])[C@@H](O)[C@H]1O
- 1-tetradecanoyl-2-hexadecanoyl-sn-glycerol-3-phosphate (MNXM1093514; biggM:pa140160)
- ADP (MNXM40333; chebi:456216), C10H12N5O10P2, charge -3, SMILES NC1=NC=NC2=C1N=CN2[C@@H]1O[C@H](COP(=O)([O-])OP(=O)([O-])[O-])[C@@H](O)[C@H]1O

The same reaction in each source database:
- BiGG DAGK_MYRS_PALM_c (Diacylglycerol kinase(14:0/16:0)): ADP C10H12N5O10P2 + H+ + 1-tetradecanoyl-2-hexadecanoyl-sn-glycerol-3-phosphate = ATP C10H12N5O13P3 + 1,2-Diacyl-sn-glycerol(14:0/16:0)
